Transport, Inner Membrane in an organism that the file does not name (part 1 of 2)
Subsystem of Published model iMA945, a genome-scale metabolic model of an organism that the file does not name. It holds 270 reactions.
The model file names no subsystems; reactions are grouped by the subsystem or pathway that their identifiers have in BiGG, VMH, KEGG or MetaCyc, so a group may be only a fragment of its pathway.

- 12dgr120 [periplasm] → 12dgr120 [cytoplasm]. 1,2 diacylglycerol transport via flipping (periplasm to cytoplasm, n-C12:0), no gene assigned.
- 12dgr140 [periplasm] → 12dgr140 [cytoplasm]. 1,2 diacylglycerol transport via flipping (periplasm to cytoplasm, n-C14:0), no gene assigned.
- 12dgr141 [periplasm] → 12dgr141 [cytoplasm]. 1,2 diacylglycerol transport via flipping (periplasm to cytoplasm, n-C14:1), no gene assigned.
- 12dgr160 [periplasm] → 12dgr160 [cytoplasm]. 1,2 diacylglycerol transport via flipping (periplasm to cytoplasm, n-C16:0), no gene assigned.
- 12dgr161 [periplasm] → 12dgr161 [cytoplasm]. 1,2 diacylglycerol transport via flipping (periplasm to cytoplasm, n-C16:1), no gene assigned.
- 12dgr180 [periplasm] → 12dgr180 [cytoplasm]. 1,2 diacylglycerol transport via flipping (periplasm to cytoplasm, n-C18:0), no gene assigned.
- 12dgr181 [periplasm] → 12dgr181 [cytoplasm]. 1,2 diacylglycerol transport via flipping (periplasm to cytoplasm, n-C18:1), no gene assigned.
- 12ppd-R [periplasm] ⇌ 12ppd-R [cytoplasm]. (R)-Propane-1,2-diol facilitated transport (periplasm), no gene assigned.
- 12ppd-S [periplasm] ⇌ 12ppd-S [cytoplasm]. (S)-Propane-1,2-diol facilitated transport (periplasm), no gene assigned.
- 14glucan [periplasm] + atp [cytoplasm] + h2o [cytoplasm] → 14glucan [cytoplasm] + adp [cytoplasm] + h [cytoplasm] + pi [cytoplasm]. 1,4-alpha-D-glucan transport via ABC system (periplasm), no gene assigned.
- 23dappa [periplasm] + h [periplasm] → 23dappa [cytoplasm] + h [cytoplasm]. 2,3-diaminopropionate transport in via proton symport, no gene assigned.
- 2ddecg3p [periplasm] → 2ddecg3p [cytoplasm]. 2-Acyl-sn-glycero-3-phosphatidate (n-C12:0) transporter via facilitated diffusion (periplasm), no gene assigned.
- 2tdecg3p [periplasm] → 2tdecg3p [cytoplasm]. 2-Acyl-sn-glycero-3-phosphatidate (n-C14:0) transporter via facilitated diffusion (periplasm), no gene assigned.
- 2tdec7eg3p [periplasm] → 2tdec7eg3p [cytoplasm]. 2-Acyl-sn-glycero-3-phosphatidate (n-C14:1) transporter via facilitated diffusion (periplasm), no gene assigned.
- 2hdecg3p [periplasm] → 2hdecg3p [cytoplasm]. 2-Acyl-sn-glycero-3-phosphatidate (n-C16:0) transporter via facilitated diffusion (periplasm), no gene assigned.
- 2hdec9eg3p [periplasm] → 2hdec9eg3p [cytoplasm]. 2-Acyl-sn-glycero-3-phosphatidate (n-C16:1) transporter via facilitated diffusion (periplasm), no gene assigned.
- 2odecg3p [periplasm] → 2odecg3p [cytoplasm]. 2-Acyl-sn-glycero-3-phosphatidate (n-C18:0) transporter via facilitated diffusion (periplasm), no gene assigned.
- 2odec11eg3p [periplasm] → 2odec11eg3p [cytoplasm]. 2-Acyl-sn-glycero-3-phosphatidate (n-C18:1) transporter via facilitated diffusion (periplasm), no gene assigned.
- 2agpe120 [periplasm] → 2agpe120 [cytoplasm]. 2-Acyl-sn-glycero-3-phosphoethanolamine (n-C12:0) transporter via facilitated diffusion (periplasm), no gene assigned.
- 2agpe140 [periplasm] → 2agpe140 [cytoplasm]. 2-Acyl-sn-glycero-3-phosphoethanolamine (n-C14:0) transporter via facilitated diffusion (periplasm), no gene assigned.
- 2agpe141 [periplasm] → 2agpe141 [cytoplasm]. 2-Acyl-sn-glycero-3-phosphoethanolamine (n-C14:1) transporter via facilitated diffusion (periplasm), no gene assigned.
- 2agpe160 [periplasm] → 2agpe160 [cytoplasm]. 2-Acyl-sn-glycero-3-phosphoethanolamine (n-C16:0) transporter via facilitated diffusion (periplasm), no gene assigned.
- 2agpe161 [periplasm] → 2agpe161 [cytoplasm]. 2-Acyl-sn-glycero-3-phosphoethanolamine (n-C16:1) transporter via facilitated diffusion (periplasm), no gene assigned.
- 2agpe180 [periplasm] → 2agpe180 [cytoplasm]. 2-Acyl-sn-glycero-3-phosphoethanolamine (n-C18:0) transporter via facilitated diffusion (periplasm), no gene assigned.
- 2agpe181 [periplasm] → 2agpe181 [cytoplasm]. 2-Acyl-sn-glycero-3-phosphoethanolamine (n-C18:1) transporter via facilitated diffusion (periplasm), no gene assigned.
- 2agpg120 [periplasm] → 2agpg120 [cytoplasm]. 2-Acyl-sn-glycero-3-phosphoglycerol (n-C12:0) transporter via facilitated diffusion (periplasm), no gene assigned.
- 2agpg140 [periplasm] → 2agpg140 [cytoplasm]. 2-Acyl-sn-glycero-3-phosphoglycerol (n-C14:0) transporter via facilitated diffusion (periplasm), no gene assigned.
- 2agpg141 [periplasm] → 2agpg141 [cytoplasm]. 2-Acyl-sn-glycero-3-phosphoglycerol (n-C14:1) transporter via facilitated diffusion (periplasm), no gene assigned.
- 2agpg160 [periplasm] → 2agpg160 [cytoplasm]. 2-Acyl-sn-glycero-3-phosphoglycerol (n-C16:0) transporter via facilitated diffusion (periplasm), no gene assigned.
- 2agpg161 [periplasm] → 2agpg161 [cytoplasm]. 2-Acyl-sn-glycero-3-phosphoglycerol (n-C16:1) transporter via facilitated diffusion (periplasm), no gene assigned.
- 2agpg180 [periplasm] → 2agpg180 [cytoplasm]. 2-Acyl-sn-glycero-3-phosphoglycerol (n-C18:0) transporter via facilitated diffusion (periplasm), no gene assigned.
- 2agpg181 [periplasm] → 2agpg181 [cytoplasm]. 2-Acyl-sn-glycero-3-phosphoglycerol (n-C18:1) transporter via facilitated diffusion (periplasm), no gene assigned.
- 2pg [periplasm] + h [periplasm] → 2pg [cytoplasm] + h [cytoplasm]. D-Glycerate 2-phosphate transport in/out via proton symport (periplasm), no gene assigned.
- 3pg [periplasm] + h [periplasm] → 3pg [cytoplasm] + h [cytoplasm]. 3-Phospho-D-glycerate transport in/out via proton symport (periplasm), no gene assigned.
- 5dglcn [periplasm] + h [periplasm] ⇌ 5dglcn [cytoplasm] + h [cytoplasm]. 5-Dehydro-D-gluconate transport via proton symport, reversible (periplasm), no gene assigned.
- 4abut [periplasm] + h [periplasm] → 4abut [cytoplasm] + h [cytoplasm]. 4-aminobutyrate transport in via proton symport (periplasm), no gene assigned.
- acac [periplasm] + h [periplasm] ⇌ acac [cytoplasm] + h [cytoplasm]. acetoacetate transport via proton symport  (periplasm), no gene assigned.
- acald [periplasm] ⇌ acald [cytoplasm]. acetaldehyde reversible transport (periplasm), no gene assigned.
- acnam [periplasm] + h [periplasm] → acnam [cytoplasm] + h [cytoplasm]. N-acetylneuraminate proton symport (periplasm), no gene assigned.
- acser [cytoplasm] → acser [periplasm]. O-Acetyl-L-serine export via facilitated transport, no gene assigned.
- ac [periplasm] + h [periplasm] ⇌ ac [cytoplasm] + h [cytoplasm]. acetate reversible transport via proton symport (periplasm), no gene assigned.
- ac [periplasm] + na1 [periplasm] → ac [cytoplasm] + na1 [cytoplasm]. Na+/Acetate symport (periplasm), no gene assigned.
- ade [periplasm] + h [periplasm] ⇌ ade [cytoplasm] + h [cytoplasm]. adenine transport via proton symport (reversible) (periplasm), no gene assigned.
- adn [periplasm] + h [periplasm] → adn [cytoplasm] + h [cytoplasm]. adenosine transport in via proton symport (periplasm), no gene assigned.
- adocbl [periplasm] + atp [cytoplasm] + h2o [cytoplasm] → adocbl [cytoplasm] + adp [cytoplasm] + h [cytoplasm] + pi [cytoplasm]. Adenosylcobalamin transport via ABC system (periplasm), no gene assigned.
- akg [periplasm] + h [periplasm] ⇌ akg [cytoplasm] + h [cytoplasm]. 2-oxoglutarate reversible transport via symport (periplasm), no gene assigned.
- ala-L [periplasm] + atp [cytoplasm] + h2o [cytoplasm] → adp [cytoplasm] + ala-L [cytoplasm] + h [cytoplasm] + pi [cytoplasm]. L-alanine transport via ABC system (periplasm), no gene assigned.
- alaala [periplasm] + atp [cytoplasm] + h2o [cytoplasm] → adp [cytoplasm] + alaala [cytoplasm] + h [cytoplasm] + pi [cytoplasm]. D-alanyl-D-alanine (DalaDala) transport via ABC system (periplasm), no gene assigned.
- ala-L [periplasm] + h [periplasm] → ala-L [cytoplasm] + h [cytoplasm]. L-alanine transport in via proton symport (periplasm), no gene assigned.
- ala-L [periplasm] + na1 [periplasm] → ala-L [cytoplasm] + na1 [cytoplasm]. L-alanine transport in via sodium symport (periplasm), no gene assigned.
- arbtn-fe3 [periplasm] + atp [cytoplasm] + h2o [cytoplasm] → adp [cytoplasm] + arbtn-fe3 [cytoplasm] + h [cytoplasm] + pi [cytoplasm]. aerobactin transport via ABC system (periplasm), no gene assigned.
- asn-L [periplasm] + atp [cytoplasm] + h2o [cytoplasm] → adp [cytoplasm] + asn-L [cytoplasm] + h [cytoplasm] + pi [cytoplasm]. L-asparagine transport via ABC system (periplasm), no gene assigned.
- asn-L [periplasm] + h [periplasm] ⇌ asn-L [cytoplasm] + h [cytoplasm]. L-asparagine reversible transport via proton symport (periplasm), no gene assigned.
- asp-L [periplasm] + atp [cytoplasm] + h2o [cytoplasm] → adp [cytoplasm] + asp-L [cytoplasm] + h [cytoplasm] + pi [cytoplasm]. L-aspartate transport via ABC system (periplasm) (EC 3.6.3.21), no gene assigned.
- asp-L [periplasm] + 2 h [periplasm] → asp-L [cytoplasm] + 2 h [cytoplasm]. Aspartate transport via proton symport (2 H) (periplasm), no gene assigned.
- asp-L [periplasm] + 3 h [periplasm] → asp-L [cytoplasm] + 3 h [cytoplasm]. L-asparate transport via proton symport (3 H) (periplasm), no gene assigned.
- asp-L [periplasm] + h [periplasm] → asp-L [cytoplasm] + h [cytoplasm]. L-aspartate transport in via proton symport (periplasm), no gene assigned.
- ala-B [periplasm] + h [periplasm] → ala-B [cytoplasm] + h [cytoplasm]. beta-alanine transport in via proton symport (periplasm), no gene assigned.
- atp [cytoplasm] + cbi [periplasm] + h2o [cytoplasm] → adp [cytoplasm] + cbi [cytoplasm] + h [cytoplasm] + pi [cytoplasm]. Cobinamide transport via ABC system (uptake, periplasm) (EC 3.6.3.33), no gene assigned.
- atp [cytoplasm] + cbl1 [periplasm] + h2o [cytoplasm] → adp [cytoplasm] + cbl1 [cytoplasm] + h [cytoplasm] + pi [cytoplasm]. Cob(1)alamin transport via ABC system (periplasm) (EC 3.6.3.33), no gene assigned.
- atp [cytoplasm] + cgly [periplasm] + h2o [cytoplasm] → adp [cytoplasm] + cgly [cytoplasm] + h [cytoplasm] + pi [cytoplasm]. L-Cysteinylglycine (Cys-Gly) transport via ABC system (periplasm), no gene assigned.
- atp [cytoplasm] + chol [periplasm] + h2o [cytoplasm] → adp [cytoplasm] + chol [cytoplasm] + h [cytoplasm] + pi [cytoplasm]. choline transport via ABC system (periplasm), no gene assigned.
- co2 [periplasm] ⇌ co2 [cytoplasm]. CO2 transporter via diffusion (periplasm), no gene assigned.
- atp [cytoplasm] + cpgn [periplasm] + h2o [cytoplasm] → adp [cytoplasm] + cpgn [cytoplasm] + h [cytoplasm] + pi [cytoplasm]. coprogen transport via ABC system (periplasm), no gene assigned.
- atp [cytoplasm] + crn [periplasm] + h2o [cytoplasm] → adp [cytoplasm] + crn [cytoplasm] + h [cytoplasm] + pi [cytoplasm]. L-carnitine transport via ABC system (periplasm), no gene assigned.
- crn [periplasm] + gbbtn [cytoplasm] → crn [cytoplasm] + gbbtn [periplasm]. Carnitine/butyrobetaine antiporter (periplasm), no gene assigned.
- csn [periplasm] + h [periplasm] → csn [cytoplasm] + h [cytoplasm]. cytosine transport in via proton symport (periplasm), no gene assigned.
- atp [cytoplasm] + ctbt [periplasm] + h2o [cytoplasm] → adp [cytoplasm] + ctbt [cytoplasm] + h [cytoplasm] + pi [cytoplasm]. crotonobetaine transport via ABC system (periplasm), no gene assigned.
- atp [cytoplasm] + cys-D [periplasm] + h2o [cytoplasm] → adp [cytoplasm] + cys-D [cytoplasm] + h [cytoplasm] + pi [cytoplasm]. D-cysteine uptake via ABC system (periplasm), no gene assigned.
- cytd [periplasm] + h [periplasm] → cytd [cytoplasm] + h [cytoplasm]. cytidine transport in via proton symport (periplasm), no gene assigned.
- dad-2 [periplasm] + h [periplasm] → dad-2 [cytoplasm] + h [cytoplasm]. deoxyadenosine transport in via proton symport (periplasm), no gene assigned.
- ala-D [periplasm] + h [periplasm] → ala-D [cytoplasm] + h [cytoplasm]. D-alanine transport in via proton symport (periplasm), no gene assigned.
- 26dap-M [periplasm] + atp [cytoplasm] + h2o [cytoplasm] → 26dap-M [cytoplasm] + adp [cytoplasm] + h [cytoplasm] + pi [cytoplasm]. M-diaminopimelic acid ABC transport (periplasm), no gene assigned.
- dcyt [periplasm] + h [periplasm] → dcyt [cytoplasm] + h [cytoplasm]. deoxycytidine transport in via proton symport (periplasm), no gene assigned.
- 2ddglcn [periplasm] + h [periplasm] ⇌ 2ddglcn [cytoplasm] + h [cytoplasm]. 2-dehydro-3-deoxy-D-gluconate transport via proton symport, reversible (periplasm), no gene assigned.
- dgsn [periplasm] + h [periplasm] → dgsn [cytoplasm] + h [cytoplasm]. deoxyguanosine transport in via proton symport (periplasm), no gene assigned.
- dha [periplasm] ⇌ dha [cytoplasm]. Dihydroxyacetone transport via facilitated diffusion (periplasm), no gene assigned.
- din [periplasm] + h [periplasm] → din [cytoplasm] + h [cytoplasm]. deoxyinosine transport in via proton symport (periplasm), no gene assigned.
- h [periplasm] + ser-D [periplasm] → h [cytoplasm] + ser-D [cytoplasm]. D-serine transport in via proton symport (periplasm), no gene assigned.
- duri [periplasm] + h [periplasm] → duri [cytoplasm] + h [cytoplasm]. deoxyuridine transport in via proton symport (periplasm), no gene assigned.
- etha [periplasm] + h [periplasm] → etha [cytoplasm] + h [cytoplasm]. ethanolamine transport in via proton symport, no gene assigned.
- etoh [periplasm] + h [periplasm] ⇌ etoh [cytoplasm] + h [cytoplasm]. ethanol reversible transport via proton symport (periplasm), no gene assigned.
- f6p [periplasm] + 2 pi [cytoplasm] → f6p [cytoplasm] + 2 pi [periplasm]. Fructose-6-phosphate transport via phosphate antiport (periplasm), no gene assigned.
- fald [periplasm] ⇌ fald [cytoplasm]. formaldehyde transport via diffusion (periplasm), no gene assigned.
- enter [cytoplasm] + h [periplasm] → enter [periplasm] + h [cytoplasm]. enterochelin transport (secretion), no gene assigned.
- fuc-L [periplasm] + h [periplasm] ⇌ fuc-L [cytoplasm] + h [cytoplasm]. L-fucose transport via proton symport (periplasm), no gene assigned.
- fum [periplasm] + 2 h [periplasm] → fum [cytoplasm] + 2 h [cytoplasm]. Fumarate transport via proton symport (2 H) (periplasm), no gene assigned.
- fum [periplasm] + succ [cytoplasm] ⇌ fum [cytoplasm] + succ [periplasm]. succinate:fumarate antiporter (periplasm), no gene assigned.
- 2 h [periplasm] + succ [periplasm] → 2 h [cytoplasm] + succ [cytoplasm]. succinate transport via proton symport (2 H) (periplasm), no gene assigned.
- cit [periplasm] + succ [cytoplasm] → cit [cytoplasm] + succ [periplasm]. Citrate transport via succinate antiport (periplasm), no gene assigned.
- 3 h [periplasm] + succ [periplasm] → 3 h [cytoplasm] + succ [cytoplasm]. Succintate transport via proton symport (3 H) (periplasm), no gene assigned.
- h [periplasm] + succ [cytoplasm] → h [cytoplasm] + succ [periplasm]. succinate transport out via proton antiport (periplasm), no gene assigned.
- fum [periplasm] + 3 h [periplasm] → fum [cytoplasm] + 3 h [cytoplasm]. Fumarate transport via proton symport (3 H) (periplasm), no gene assigned.
- atp [cytoplasm] + g3pc [periplasm] + h2o [cytoplasm] → adp [cytoplasm] + g3pc [cytoplasm] + h [cytoplasm] + pi [cytoplasm]. sn-glycerol-3-phosphocholine transport via ABC system (periplasm), no gene assigned.
- atp [cytoplasm] + g3pe [periplasm] + h2o [cytoplasm] → adp [cytoplasm] + g3pe [cytoplasm] + h [cytoplasm] + pi [cytoplasm]. sn-glycerol-3-phosphoethanolamine transport via ABC system (periplasmTransport, Inner Membrane, no gene assigned.
- atp [cytoplasm] + g3pg [periplasm] + h2o [cytoplasm] → adp [cytoplasm] + g3pg [cytoplasm] + h [cytoplasm] + pi [cytoplasm]. sn-glycerol-3-phosphoglycerol transport via ABC system (periplasm), no gene assigned.
- atp [cytoplasm] + g3pi [periplasm] + h2o [cytoplasm] → adp [cytoplasm] + g3pi [cytoplasm] + h [cytoplasm] + pi [cytoplasm]. sn-glycerol-3-phosphoethanolamine transport via ABC system (periplasmTransport, Inner Membrane, no gene assigned.
- atp [cytoplasm] + g3ps [periplasm] + h2o [cytoplasm] → adp [cytoplasm] + g3ps [cytoplasm] + h [cytoplasm] + pi [cytoplasm]. sn-glycerol-3-phosphoserine transport via ABC system (periplasm), no gene assigned.
- g6p [periplasm] + 2 pi [cytoplasm] → g6p [cytoplasm] + 2 pi [periplasm]. Glucose-6-phosphate transport via phosphate antiport (periplasm), no gene assigned.
- atp [cytoplasm] + gal [periplasm] + h2o [cytoplasm] → adp [cytoplasm] + gal [cytoplasm] + h [cytoplasm] + pi [cytoplasm]. D-galactose transport via ABC system (periplasm) (EC 3.6.3.17), no gene assigned.
- galctn-L [periplasm] + h [periplasm] → galctn-L [cytoplasm] + h [cytoplasm]. L-galactonate transport via proton symport (periplasm), no gene assigned.
- galctn-D [periplasm] + h [periplasm] → galctn-D [cytoplasm] + h [cytoplasm]. D-galactonate transport via proton symport (periplasm), no gene assigned.
- galct-D [periplasm] + h [periplasm] ⇌ galct-D [cytoplasm] + h [cytoplasm]. D-galactarte transport via proton symport, reversible (periplasm), no gene assigned.
- gal [periplasm] + h [periplasm] → gal [cytoplasm] + h [cytoplasm]. D-galactose transport in via proton symport (periplasm), no gene assigned.
- galur [periplasm] + h [periplasm] ⇌ galur [cytoplasm] + h [cytoplasm]. D-galacturonate transport via proton symport, reversible (periplasm), no gene assigned.
- gam6p [periplasm] + 2 pi [cytoplasm] → gam6p [cytoplasm] + 2 pi [periplasm]. D-Glucosamine 6-phosphate transport via phosphate antiport (periplasmTransport, Inner Membrane, no gene assigned.
- atp [cytoplasm] + glc-D [periplasm] + h2o [cytoplasm] → adp [cytoplasm] + glc-D [cytoplasm] + h [cytoplasm] + pi [cytoplasm]. D-glucose transport via ABC system (periplasm) (EC 3.6.3.17), no gene assigned.
- glcn [periplasm] + h [periplasm] ⇌ glcn [cytoplasm] + h [cytoplasm]. D-gluconate transport via proton symport, reversible (periplasm), no gene assigned.
- glcr [periplasm] + h [periplasm] ⇌ glcr [cytoplasm] + h [cytoplasm]. D-glucarate transport via proton symport, reversible (periplasm), no gene assigned.
- glc-D [periplasm] + h [periplasm] → glc-D [cytoplasm] + h [cytoplasm]. D-glucose transport in via proton symport (periplasm), no gene assigned.
- glcur [periplasm] + h [periplasm] ⇌ glcur [cytoplasm] + h [cytoplasm]. D-glucuronate transport via proton symport, reversible (periplasm), no gene assigned.
- atp [cytoplasm] + gln-L [periplasm] + h2o [cytoplasm] → adp [cytoplasm] + gln-L [cytoplasm] + h [cytoplasm] + pi [cytoplasm]. L-glutamine transport via ABC system (periplasm) (EC 3.6.3.21), no gene assigned.
- atp [cytoplasm] + glu-L [periplasm] + h2o [cytoplasm] → adp [cytoplasm] + glu-L [cytoplasm] + h [cytoplasm] + pi [cytoplasm]. L-glutamate transport via ABC system (periplasm) (EC 3.6.3.21), no gene assigned.
- glu-L [periplasm] + h [periplasm] ⇌ glu-L [cytoplasm] + h [cytoplasm]. L-glutamate transport via proton symport, reversible (periplasm), no gene assigned.
- glu-L [periplasm] + na1 [periplasm] → glu-L [cytoplasm] + na1 [cytoplasm]. Na+/glutamate symport (periplasm), no gene assigned.
- glyald [periplasm] ⇌ glyald [cytoplasm]. Glyceraldehyde facilitated diffusion (periplasm), no gene assigned.
- atp [cytoplasm] + glyb [periplasm] + h2o [cytoplasm] → adp [cytoplasm] + glyb [cytoplasm] + h [cytoplasm] + pi [cytoplasm]. Glycine betaine transport via ABC system (periplasm), no gene assigned.
- atp [cytoplasm] + glyc3p [periplasm] + h2o [cytoplasm] → adp [cytoplasm] + glyc3p [cytoplasm] + h [cytoplasm] + pi [cytoplasm]. sn-Glycerol 3-phosphate transport via ABC system (periplasm) (EC 3.6.3.20), no gene assigned.
- glyc3p [periplasm] + pi [cytoplasm] → glyc3p [cytoplasm] + pi [periplasm]. Glycerol-3-phosphate : phosphate antiporter (periplasm), no gene assigned.
- glyc-R [periplasm] + h [periplasm] ⇌ glyc-R [cytoplasm] + h [cytoplasm]. D-glycerate transport via proton symport, reversible (periplasm), no gene assigned.
- glyclt [periplasm] + h [periplasm] ⇌ glyclt [cytoplasm] + h [cytoplasm]. glycolate transport via proton symport, reversible (periplasm), no gene assigned.
- glyclt [periplasm] + na1 [periplasm] → glyclt [cytoplasm] + na1 [cytoplasm]. glycolate transport via sodium symport (periplasm), no gene assigned.
- glyc [cytoplasm] ⇌ glyc [periplasm]. glycerol transport via channel (periplasm), no gene assigned.
- gly [periplasm] + h [periplasm] → gly [cytoplasm] + h [cytoplasm]. glycine transport in via proton symport (periplasm), no gene assigned.
- gly [periplasm] + na1 [periplasm] → gly [cytoplasm] + na1 [cytoplasm]. glycine transport in via sodium symport (periplasm), no gene assigned.
- gsn [periplasm] + h [periplasm] → gsn [cytoplasm] + h [cytoplasm]. guanosine transport in via proton symport (periplasm), no gene assigned.
- gua [periplasm] + h [periplasm] → gua [cytoplasm] + h [cytoplasm]. guanine transport in via proton symport (periplasm), no gene assigned.
- gua [periplasm] ⇌ gua [cytoplasm]. Guanine transport via diffusion (periplasm), no gene assigned.
- h2o [periplasm] ⇌ h2o [cytoplasm]. H2O transport via diffusion (periplasm), no gene assigned.
- h2s [cytoplasm] → h2s [periplasm]. h2s transport (periplasm), no gene assigned.
- h2 [periplasm] ⇌ h2 [cytoplasm]. hydrogen transport diffusion (periplasm), no gene assigned.
- 3hcinnm [periplasm] + h [periplasm] ⇌ 3hcinnm [cytoplasm] + h [cytoplasm]. 3-hydroxycinnamic acid transport via proton symport, reversible (periplasm), no gene assigned.
- atp [cytoplasm] + h2o [cytoplasm] + his-L [periplasm] → adp [cytoplasm] + h [cytoplasm] + his-L [cytoplasm] + pi [cytoplasm]. L-histidine transport via ABC system (periplasm) (EC 3.6.3.21), no gene assigned.
- h [periplasm] + his-L [periplasm] ⇌ h [cytoplasm] + his-L [cytoplasm]. L-histidine reversible transport via proton symport (periplasm), no gene assigned.
- h [periplasm] + hom-L [cytoplasm] → h [cytoplasm] + hom-L [periplasm]. L-homoserineserine efflux via proton symport, no gene assigned.
- 3hpppn [periplasm] + h [periplasm] ⇌ 3hpppn [cytoplasm] + h [cytoplasm]. 3-(3-hydroxyphenyl)propionate transport via proton symport, reversible (periplasm), no gene assigned.
- hxan [periplasm] ⇌ hxan [cytoplasm]. Hypoxanthine transport (periplasm), no gene assigned.
- h [periplasm] + idon-L [periplasm] ⇌ h [cytoplasm] + idon-L [cytoplasm]. L-idonate transport via proton symport, reversible (periplasm) (EC 3.6.3), no gene assigned.
- atp [cytoplasm] + h2o [cytoplasm] + ile-L [periplasm] → adp [cytoplasm] + h [cytoplasm] + ile-L [cytoplasm] + pi [cytoplasm]. L-isoleucine transport via ABC system (periplasm), no gene assigned.
- h [periplasm] + ile-L [periplasm] ⇌ h [cytoplasm] + ile-L [cytoplasm]. L-isoleucine reversible transport via proton symport (periplasm), no gene assigned.
- h [periplasm] + ins [periplasm] → h [cytoplasm] + ins [cytoplasm]. inosine transport in via proton symport (periplasm), no gene assigned.